DGKH (Homo sapiens): relations recorded in Comparative Toxicogenomics Database
This database curates links between chemicals and genes. Its gene-to-gene pairs are inferred by rule, often only because both genes are linked to the same chemical, so the cited papers may not show a direct effect.

DGKH has its state changed by AQP7 [PMID 11972053, 32406909]; AQP9 [PMID 11972053, 19341753, 32406909]; AS3MT [PMID 28537708, 32406909]; CTSL [PMID 23968587, 32406909]; GSTO1 [PMID 16930657, 32406909]; PNP [PMID 12928150, 19248796, 32406909]; SLCO1B1 [PMID 16479312, 32406909].
DGKH is affected by (-)-epigallocatechin 3-gallate [PMID 22079256]; 17beta-estradiol [PMID 23019147, 31614463]; Copper [PMID 20971185]; FR900359 [PMID 37730182]; N(alpha)-methyl-L-tryptophan [PMID 31054353]; Resveratrol [PMID 23557933]; acrolein [PMID 32699268]; aflatoxin B1 [PMID 27153756]; all-trans-retinoic acid [PMID 33167477]; alpha-pinene [PMID 32699268]; aristolochic acid A [PMID 33212167]; arsenite(3-) [PMID 32406909]; benzo[a]pyrene [PMID 32234424]; calcitriol [PMID 21592394]; chromium(6+) [PMID 30690063]; cyclosporin A [PMID 20106945]; entinostat [PMID 27188386]; methotrexate [PMID 24449571]; nickel sulfate [PMID 22714537]; ozone [PMID 32699268]; paracetamol [PMID 29067470, 33387578]; perfluorononanoic acid [PMID 25812627]; perfluorooctanoic acid [PMID 25812627, 30711707]; potassium chromate [PMID 22079256, 22714537]; testosterone [PMID 21592394].
DGKH is affected by valproic acid [PMID 29154799]; volatile organic compound [PMID 32699268].
DGKH is in a complex with G3BP1.